Relations of Homo sapiens WASF1 in PhosphoSitePlus, through Pathway Commons

WASF1 has its phosphorylation controlled by SRC [PMID 16317717].
WASF1 has its state changed by SRC [PMID 1374684, 1381348, 1652056, 2466336, 2833705, 7543144 and 152 more].